Organism: turkey
Source: PhosphoSitePlus kinase-substrate dataset
Notation: residue and position, then seven residues on each side, with modifiable residues in lower case

Substrates (1):
- LBR: S82 RSRsRsRsRsPGRPA (in vitro, human kinase); S80 SRRSRsRsRsRsPGR (in vitro, human kinase)

Kinase: AKT1
